AIRE (Homo sapiens): relations recorded in Comparative Toxicogenomics Database

AIRE is affected by Aflatoxin B2 alpha [PMID 30157460]; Arsenic [PMID 28793237]; Resveratrol [PMID 23557933]; S-(1,2-dichlorovinyl)-L-cysteine [PMID 35811015]; benzo[a]pyrene [PMID 27901495]; benzo[e]pyrene [PMID 30157460]; butanal [PMID 30002397]; chloropicrin [PMID 26352163]; crocidolite asbestos [PMID 29523930]; dimethylarsinic acid [PMID 28793237]; heptanal [PMID 30002397]; hexanal [PMID 30002397]; hydrogen peroxide [PMID 21179406]; lead(0) [PMID 31636367]; lipopolysaccharide [PMID 35811015]; methapyrilene [PMID 30157460]; nonanal [PMID 30002397]; octanal [PMID 30002397]; paracetamol [PMID 22230336]; pentanal [PMID 30002397]; propanal [PMID 30002397]; valproic acid [PMID 29154799].